Thermodynamics of the reactions of [acyl-carrier-protein] S-malonyltransferase (EC 2.3.1.39), NIST TECRDB

malonyl-CoA(aq) + acyl-carrier protein(aq) = CoA(aq) + malonyl-[acyl-carrier protein](aq)
  Williamson I.P.; Wakil S.J.; J. Biol. Chem.; 241 2326 (1966). Method: chromatography and radioactivity. Buffer: potassium phosphate (0.1 mol dm-3).
  - K' 2.33, T 311.15 K, pH 6.5, rating B
malonyl-CoA(aq) + acyl-carrier protein(aq) = CoA(aq) + malonyl-[acyl-carrier protein](aq)
  Joshi V.C.; Wakil S.J.; Arch. Biochem. Biophys.; 143 493 (1971). Buffer: potassium phosphate (0.05 mol dm-3).
  - K' 0.018, T 298.15 K, pH 6.5, rating B